Oxycodone
Rattus norvegicus, Comparative Toxicogenomics Database, MeSH D010098

Oxycodone results in increased expression of mRNA:
- Abca8, Abcb1a, Abcb4, Abcg5, Abhd6, Acsm2, Adamts1, Ahr, Asl, Atp1b1, B4galnt1, Cdkn1a, Ces2, Chd1l, Ctsl, Cyp17a1, Cyp27a1, Cyp2a1, Cyp2b2, Cyp2e1, Cyp2j4, Cyp3a23-3a1, Cyp4a1, Cyp4b1, Dbt, Ehhadh, Ell2, Exosc5, Fkbp5, Fmo1, Foxo1, Gpam, Gpt, Gpt2, Gsta3, Hacl1, Hexb, Hnrnpab, Homer1, Igfbp1, Ip6k2, Itpr1, Klc4, Lhpp, Mtmr7, Myo1b, Nr1i2, Nr1i3, Pfkfb1, Pnpla7, Por, Prlr, Ptdss2, Ptp4a1, Pxmp4, Rab30, Slc16a10, Slc17a5, Slc1a2, Slc22a5, Slc25a15, Slc25a29, Slc27a5, Slc2a2, Slc37a4, Slc38a4, Slc39a4, Slc49a4, Slco1b2, Smarcd2, Sulf2, Sult2a6, Sycp3, Timm8a1, Tle1, Tsc22d3, Tsku, Ugt1a1, Uox, Zfp354a (PMID 23439660)
- Gsta5 (PMID 20487198)

Oxycodone results in decreased expression of mRNA:
- Abcg1, Actn1, Adam17, Adgre1, Akr1c3, Anxa3, Arhgdib, Bcl2a1, Blvra, Ca3, Cav2, Ccl6, Cd5l, Cmtm6, Cnp, Cotl1, Csrp1, Ctsc, Cyba, Cyp2c11, Cyp2c13, CYP2C9, Fcgr2a, Hao2, Hck, Hsd11b1, HSD3B, Igfals, Igha, Il18bp, Inhbe, Itgb2, Jchain, Lcp1, Lgals3, Lin7a, Ly86, Masp1, Notch2, Nrep, Orm1, Osgin1, Pde4b, Pik3c3, Pla2g4a, Pld1, Plscr1, Prkab1, Pycard, Rab38, Rac2, Rcan1, Serpina7, Skap2, Slc10a2, Slc15a3, Slc16a1, Slc22a8, Slc25a30, Slc34a2, Slc35b2, Slc41a2, Slc6a9, Slc7a7, Slpi, Stac3, Sult1c3, Tars1, Thumpd1, Tmem19, Tubb5, Usp12, Slc22a30, Vasp, Vim (PMID 23439660)
- Cyp3a2 (PMID 20487198)

Oxycodone results in increased expression of protein:
- Atf4, Fos, Hspa5, Pdgfra (PMID 26377394)
- Abcb1a, Cyp2b2, Cyp3a23-3a1 (PMID 23439660)
- Gsta5 (PMID 20487198)

Oxycodone affects the expression of mRNA:
- Ces2, Cyp17a1, Cyp2b2, Cyp2c13, Ephx2, Fmo1 (PMID 20487198)

Oxycodone results in increased phosphorylation of protein:
- Eif2s1, Mapk1, Mapk3, Prkaca (PMID 26377394)

Oxycodone binds to protein:
- Oprd1, Oprk1, Oprm1 (PMID 7562497)

Oxycodone results in decreased expression of protein:
- Cyp3a2 (PMID 20487198)

Interactions in context:
- Oxycodone inhibits the reaction [CYP3A2 protein results in increased hydroxylation of Testosterone] (PMID 20487198)

Effects on cell and tissue processes:
- Oxycodone results in increased cellular response to DNA damage stimulus, in Nucleus Accumbens (PMID 26377394)
- Oxycodone results in increased cellular response to DNA damage stimulus, in Cerebral Cortex (PMID 26377394)
- Oxycodone results in increased cellular response to DNA damage stimulus, in Brain Stem (PMID 26377394)
- Oxycodone results in increased cellular response to DNA damage stimulus, in Corpus Callosum (PMID 26377394)
- Nalorphine inhibits the reaction [Oxycodone results in decreased chemical synaptic transmission], in Ganglia, Sympathetic (PMID 6122334)
- Naloxone inhibits the reaction [Oxycodone results in decreased chemical synaptic transmission], in Ganglia, Sympathetic (PMID 6122334)
- Oxycodone results in decreased chemical synaptic transmission, in Ganglia, Sympathetic (PMID 6122334)
- Oxycodone results in increased protein modification process, in Nucleus Accumbens (PMID 26377394)
- Oxycodone results in increased protein modification process, in Cerebral Cortex (PMID 26377394)
- Oxycodone results in increased protein modification process, in Brain Stem (PMID 26377394)
